# Tetrahydroxypteridine
KEGG compound C03178

## Properties
- Formula: C6H4N4O4
- Exact mass: 196.0233
- Mol weight: 196.12

## Reactions
- Tetrahydroxypteridine <=> Xanthine-8-carboxylate (R04154, EC 5.5.1.3)

## Cross-references
- PubChem: 6060
- NIKKAJI: J1.397.397K
